Text mining of the figure suggests these Homo sapiens genes: DAPK3, MTOR, BAX

Caption: Anacardic acid induces cell apoptosis of prostatic cancer through autophagy by ER stress/DAPK3/Akt signaling pathway.
Paper: Anacardic acid induces cell apoptosis of prostatic cancer through autophagy by ER stress/DAPK3/Akt signaling pathway. Jing Tan, et al. Oncol Rep. 2017 Sep;38(3):1373-1382. PMC5549027, F15
Pathway figure: Anacardic acid induces cell apoptosis of prostatic cancer through autophagy by ER stress/DAPK3/Akt signaling pathway
